A drug

[Properties]
* Formula: C13H14N2O. HCl
* Exact mass: 250.0873
* Mol weight: 250.72

[Efficacy]
* Analgesic, Skeletal muscle relaxant

[Class]
* Musculo-skeletal system agent
* DG02029  Muscle relaxant
* DG01974  Centrally acting muscle relaxant

This drug is Phenyramidol hydrochloride (USAN).
KEGG drug D00755
Also called: Fenyramidol hydrochloride

[Classification]
* Anatomical Therapeutic Chemical (ATC) classification > M MUSCULO-SKELETAL SYSTEM > M03 MUSCLE RELAXANTS > M03B MUSCLE RELAXANTS, CENTRALLY ACTING AGENTS > M03BX Other centrally acting agents > M03BX30 Fenyramidol
* Drug groups > Musculo-skeletal system agent > DG02029  Muscle relaxant > DG01974  Centrally acting muscle relaxant > DG00777  Fenyramidol

[Comment]
* ATC code: M03BX30
* Chemical structure group: DG00777

[Cross-references]
* CAS: 326-43-2
* PubChem: 7847820
* LigandBox: D00755
